Pathway figure: Altered metabolic pathway associated with GHB exposure based on findings from previous studies using rats and humans
Paper: Metabolic Alterations Associated with γ-Hydroxybutyric Acid and the Potential of Metabolites as Biomarkers of Its Exposure. Suryun Jung, et al. Metabolites. 2021 Feb;11(2):101. PMC7916753, F2

Caption: Altered metabolic pathway associated with GHB exposure based on findings from previous studies using rats and humans. Proposed biomarkers are displayed in the following colors (blue color, organic acid; red color, amino acid; yellow color, polyamine; green color, GHB-conjugate).
